Protoheme biosynthesis in Chlamydia muridarum (strain MoPn / Nigg)

Class: Porphyrin-containing compound metabolism

Sub-pathway: protoheme from protoporphyrin-IX
Step 1 of 1: Ferrochelatase, gene hemH (TC_0772), UniProt Q9PJQ6, EC 4.98.1.1
  heme b + 2 H(+) = protoporphyrin IX + Fe(2+) [RHEA:22584]
  Location: Cytoplasm
  Function: Catalyzes the ferrous insertion into protoporphyrin IX.
  Evidence for the pathway: by sequence model
